Nitric Oxide (part 3 of 3)
Homo sapiens, Comparative Toxicogenomics Database, MeSH D009569

- Nifedipine inhibits the reaction [Nitric Oxide deficiency results in decreased glomerular filtration], in Kidney Glomerulus (PMID 9149686)
- Nitric Oxide deficiency results in decreased glomerular filtration, in Kidney Glomerulus (PMID 9149686)
- Iron affects the reaction [[Nitric Oxide affects sequestering of metal ion] which affects histone H3-K9 dimethylation], in Breast, Cell Line, Tumor (PMID 23546878)
- [Nitric Oxide affects sequestering of metal ion] which affects histone H3-K9 dimethylation, in Breast, Cell Line, Tumor (PMID 23546878)
- Nitric Oxide results in increased histone H3-K9 dimethylation, in Breast, Cell Line, Tumor (PMID 23546878)
- Nitric Oxide results in decreased histone H3-K9 methylation, in Breast, Cell Line, Tumor (PMID 23546878)
- Nitric Oxide affects inflammatory response, in Respiratory System (PMID 21708511)
- [sanggenone C results in increased negative regulation of nitric oxide biosynthetic process] which results in decreased abundance of Nitric Oxide, in Cell Line, Tumor (PMID 28849234)
- Bortezomib promotes the reaction [[Chloroquine results in increased nitric oxide biosynthetic process] which results in increased abundance of Nitric Oxide], in Breast, Cell Line, Tumor (PMID 30482226)
- [Bortezomib results in increased nitric oxide biosynthetic process] which results in increased abundance of Nitric Oxide, in Breast, Cell Line, Tumor (PMID 30482226)
- Chloroquine promotes the reaction [[Bortezomib results in increased nitric oxide biosynthetic process] which results in increased abundance of Nitric Oxide], in Breast, Cell Line, Tumor (PMID 30482226)
- [Chloroquine results in increased nitric oxide biosynthetic process] which results in increased abundance of Nitric Oxide, in Breast, Cell Line, Tumor (PMID 30482226)
- 1,2-Dihydroxybenzene-3,5-Disulfonic Acid Disodium Salt inhibits the reaction [[bisphenol S affects nitric oxide metabolic process] which results in decreased abundance of Nitric Oxide], in Human Umbilical Vein Endothelial Cells (PMID 39793866)
- [1-Methyl-4-phenyl-1,2,3,6-tetrahydropyridine affects nitric oxide metabolic process] which results in increased abundance of Nitric Oxide, in Neurons, Cell Line, Tumor (PMID 35007524)
- 2-phenyl-4,4,5,5-tetramethylimidazoline-1-oxyl-3-oxide inhibits the reaction [[O(2)-(2,4-dinitrophenyl) 1-((4-ethoxycarbonyl)piperazin-1-yl)diazen-1-ium-1,2-diolate affects nitric oxide metabolic process] which results in increased abundance of Nitric Oxide], in Liver, Cell Line, Tumor (PMID 14566972)
- 6-hydroxy-2,5,7,8-tetramethylchroman-2-carboxylic acid inhibits the reaction [[aminomethylphosphonic acid (AMPA) affects nitric oxide metabolic process] which results in increased abundance of Nitric Oxide], in Neurons, Cell Line, Tumor (PMID 31874349)
- [9,10-phenanthrenequinone affects nitric oxide metabolic process] which results in increased abundance of Nitric Oxide, in Brain, Microvessels, Endothelial Cells (PMID 34391839)
- Acetylcysteine inhibits the reaction [[aminomethylphosphonic acid (AMPA) affects nitric oxide metabolic process] which results in increased abundance of Nitric Oxide], in Neurons, Cell Line, Tumor (PMID 31874349)
- Acetylcysteine inhibits the reaction [[Glyphosate affects nitric oxide metabolic process] which results in increased abundance of Nitric Oxide], in Neurons, Cell Line, Tumor (PMID 31874349)
- Acetylcysteine inhibits the reaction [[Oxygen deficiency affects nitric oxide metabolic process] which results in increased abundance of Nitric Oxide], in Human Umbilical Vein Endothelial Cells (PMID 26906511)
- Agmatine inhibits the reaction [[Palmitic Acid affects nitric oxide metabolic process] which results in decreased abundance of Nitric Oxide], in Microvessels, Endothelial Cells, Cell Line (PMID 35747990)
- [ALB protein affects nitric oxide metabolic process] which results in decreased abundance of Nitric Oxide, in Myocytes, Cardiac, Cell Line, Transformed (PMID 38372178)
- [Allethrins affects nitric oxide metabolic process] which results in increased abundance of Nitric Oxide, in Neurons, Cell Line, Tumor (PMID 36074087)
- [aminomethylphosphonic acid (AMPA) affects nitric oxide metabolic process] which results in increased abundance of Nitric Oxide, in Neurons, Cell Line, Tumor (PMID 31874349)
- [Asbestos, Crocidolite affects nitric oxide metabolic process] which results in increased abundance of Nitric Oxide, in A549 Cells (PMID 9826428)
- Asbestos, Crocidolite promotes the reaction [[IL1B protein affects nitric oxide metabolic process] which results in increased abundance of Nitric Oxide], in Pleura, Epithelium, Cells, Cultured (PMID 9698594)
- Asbestos, Serpentine promotes the reaction [[IL1B protein affects nitric oxide metabolic process] which results in increased abundance of Nitric Oxide], in Pleura, Epithelium, Cells, Cultured (PMID 9698594)
- [bifenthrin affects nitric oxide metabolic process] which results in increased abundance of Nitric Oxide, in Neurons, Cell Line, Tumor (PMID 32061760)
- [bisphenol A affects nitric oxide metabolic process] which results in decreased abundance of Nitric Oxide, in Podocytes, Cell Line, Transformed (PMID 33024228)
- [bisphenol A affects nitric oxide metabolic process] which results in increased abundance of Nitric Oxide, in Neutrophils (PMID 30112920)
- bisphenol A inhibits the reaction [[Lipopolysaccharides affects nitric oxide metabolic process] which results in increased abundance of Nitric Oxide], in Neutrophils (PMID 30112920)
- [bisphenol S affects nitric oxide metabolic process] which results in decreased abundance of Nitric Oxide, in Human Umbilical Vein Endothelial Cells (PMID 39793866)
- [boric acid affects nitric oxide metabolic process] which results in increased abundance of Nitric Oxide, in A549 Cells (PMID 31823256)
- [Cadmium Chloride affects nitric oxide metabolic process] which results in increased abundance of Nitric Oxide, in Erythrocytes (PMID 37336463)
- [cobaltous chloride affects nitric oxide metabolic process] which results in decreased abundance of Nitric Oxide, in Human Umbilical Vein Endothelial Cells (PMID 28624453)
- Colchicine inhibits the reaction [[[Pyruvaldehyde co-treated with ALB protein] affects nitric oxide metabolic process] which results in decreased abundance of Nitric Oxide], in Myocytes, Cardiac, Cell Line, Transformed (PMID 38372178)
- [Cromolyn Sodium co-treated with masitinib] inhibits the reaction [[1-Methyl-4-phenyl-1,2,3,6-tetrahydropyridine affects nitric oxide metabolic process] which results in increased abundance of Nitric Oxide], in Neurons, Cell Line, Tumor (PMID 35007524)
- Cytochalasin B inhibits the reaction [Asbestos, Crocidolite promotes the reaction [[IL1B protein affects nitric oxide metabolic process] which results in increased abundance of Nitric Oxide]], in Pleura, Epithelium, Cells, Cultured (PMID 9698594)
- Cytochalasin B inhibits the reaction [Asbestos, Serpentine promotes the reaction [[IL1B protein affects nitric oxide metabolic process] which results in increased abundance of Nitric Oxide]], in Pleura, Epithelium, Cells, Cultured (PMID 9698594)
- [Dibutyl Phthalate affects nitric oxide metabolic process] which results in decreased abundance of Nitric Oxide, in Endothelial Cells, Cell Line (PMID 34902519)
- [Dibutyl Phthalate affects nitric oxide metabolic process] which results in increased abundance of Nitric Oxide, in Endothelial Cells, Cell Line (PMID 38944327)
- diphenyleneiodonium inhibits the reaction [[Oxygen deficiency affects nitric oxide metabolic process] which results in increased abundance of Nitric Oxide], in Human Umbilical Vein Endothelial Cells (PMID 26906511)
- dorsomorphin inhibits the reaction [Agmatine inhibits the reaction [[Palmitic Acid affects nitric oxide metabolic process] which results in decreased abundance of Nitric Oxide]], in Microvessels, Endothelial Cells, Cell Line (PMID 35747990)
- dorsomorphin inhibits the reaction [[sodium arsenite affects nitric oxide metabolic process] which results in decreased abundance of Nitric Oxide], in Human Umbilical Vein Endothelial Cells (PMID 38101599)
- [Endosulfan affects nitric oxide metabolic process] which results in decreased abundance of Nitric Oxide, in Human Umbilical Vein Endothelial Cells (PMID 32044604)
- Folic Acid inhibits the reaction [[cobaltous chloride affects nitric oxide metabolic process] which results in decreased abundance of Nitric Oxide], in Human Umbilical Vein Endothelial Cells (PMID 28624453)
- Folic Acid inhibits the reaction [[Homocysteine affects nitric oxide metabolic process] which results in decreased abundance of Nitric Oxide], in Human Umbilical Vein Endothelial Cells (PMID 17357445)
- Folic Acid inhibits the reaction [[Oxygen deficiency affects nitric oxide metabolic process] which results in increased abundance of Nitric Oxide], in Human Umbilical Vein Endothelial Cells (PMID 26906511)
- [Formaldehyde affects nitric oxide metabolic process] which results in increased abundance of Nitric Oxide, in A549 Cells (PMID 31823256)
- [[Formaldehyde co-treated with boric acid] affects nitric oxide metabolic process] which results in increased abundance of Nitric Oxide, in A549 Cells (PMID 31823256)
- FPS-ZM1 inhibits the reaction [[[Pyruvaldehyde co-treated with ALB protein] affects nitric oxide metabolic process] which results in decreased abundance of Nitric Oxide], in Myocytes, Cardiac, Cell Line, Transformed (PMID 38372178)
- [Glyphosate affects nitric oxide metabolic process] which results in increased abundance of Nitric Oxide, in Neurons, Cell Line, Tumor (PMID 31874349)
- [GYY 4137 results in increased abundance of Hydrogen Sulfide] inhibits the reaction [[Hydrogen Peroxide affects nitric oxide metabolic process] which results in decreased abundance of Nitric Oxide], in Endothelial Cells, Cell Line (PMID 26422756)
- [[HC-067047 co-treated with tanshinone] affects nitric oxide metabolic process] which results in decreased abundance of Nitric Oxide, in Human Umbilical Vein Endothelial Cells (PMID 39089414)
- [Homocysteine affects nitric oxide metabolic process] which results in decreased abundance of Nitric Oxide, in Human Umbilical Vein Endothelial Cells (PMID 17357445)
- [Hydrogen Peroxide affects nitric oxide metabolic process] which results in decreased abundance of Nitric Oxide, in Endothelial Cells, Cell Line (PMID 26422756)
- [Hydrogen Peroxide affects nitric oxide metabolic process] which results in decreased abundance of Nitric Oxide, in Human Umbilical Vein Endothelial Cells (PMID 37648050)
- [IL1B protein affects nitric oxide metabolic process] which results in increased abundance of Nitric Oxide, in Neurons, Cell Line, Tumor (PMID 32061760)
- [IL1B protein affects nitric oxide metabolic process] which results in increased abundance of Nitric Oxide, in Pleura, Epithelium, Cells, Cultured (PMID 9698594)
- [Lipopolysaccharides affects nitric oxide metabolic process] which results in increased abundance of Nitric Oxide, in Neutrophils (PMID 30112920)
- [Lipopolysaccharides affects nitric oxide metabolic process] which results in increased abundance of Nitric Oxide, in Dental Pulp, Cells, Cultured (PMID 35608548)
- [Lipopolysaccharides results in increased nitric oxide metabolic process] which results in increased abundance of Nitric Oxide, in Urinary Bladder, Epithelial Cells, Cell Line, Tumor (PMID 38009396)
- Melatonin inhibits the reaction [[Glyphosate affects nitric oxide metabolic process] which results in increased abundance of Nitric Oxide], in Neurons, Cell Line, Tumor (PMID 31874349)
- MitoTEMPO inhibits the reaction [[bisphenol S affects nitric oxide metabolic process] which results in decreased abundance of Nitric Oxide], in Human Umbilical Vein Endothelial Cells (PMID 39793866)
- NG-Nitroarginine Methyl Ester inhibits the reaction [Folic Acid inhibits the reaction [[cobaltous chloride affects nitric oxide metabolic process] which results in decreased abundance of Nitric Oxide]], in Human Umbilical Vein Endothelial Cells (PMID 28624453)
- [O(2)-(2,4-dinitrophenyl) 1-((4-ethoxycarbonyl)piperazin-1-yl)diazen-1-ium-1,2-diolate affects nitric oxide metabolic process] which results in increased abundance of Nitric Oxide, in Liver, Cell Line, Tumor (PMID 14566972)
- oxybutynin inhibits the reaction [[Lipopolysaccharides results in increased nitric oxide metabolic process] which results in increased abundance of Nitric Oxide], in Urinary Bladder, Epithelial Cells, Cell Line, Tumor (PMID 38009396)
- [Oxygen deficiency affects nitric oxide metabolic process] which results in increased abundance of Nitric Oxide, in Human Umbilical Vein Endothelial Cells (PMID 26906511)
- [Palmitic Acid affects nitric oxide metabolic process] which results in decreased abundance of Nitric Oxide, in Microvessels, Endothelial Cells, Cell Line (PMID 35747990)
- Phosphocreatine inhibits the reaction [[Hydrogen Peroxide affects nitric oxide metabolic process] which results in decreased abundance of Nitric Oxide], in Human Umbilical Vein Endothelial Cells (PMID 37648050)
- pimagedine inhibits the reaction [Asbestos, Crocidolite promotes the reaction [[IL1B protein affects nitric oxide metabolic process] which results in increased abundance of Nitric Oxide]], in Pleura, Epithelium, Cells, Cultured (PMID 9698594)
- pimagedine inhibits the reaction [Asbestos, Serpentine promotes the reaction [[IL1B protein affects nitric oxide metabolic process] which results in increased abundance of Nitric Oxide]], in Pleura, Epithelium, Cells, Cultured (PMID 9698594)
- [[Pyruvaldehyde co-treated with ALB protein] affects nitric oxide metabolic process] which results in decreased abundance of Nitric Oxide, in Myocytes, Cardiac, Cell Line, Transformed (PMID 38372178)
- [Raloxifene Hydrochloride affects nitric oxide metabolic process] which results in decreased abundance of Nitric Oxide, in Breast, Cell Line, Tumor (PMID 29705353)
- [[Raloxifene Hydrochloride co-treated with Resveratrol] affects nitric oxide metabolic process] which results in decreased abundance of Nitric Oxide, in MCF-7 Cells (PMID 29705353)
- [[Raloxifene Hydrochloride co-treated with Resveratrol] affects nitric oxide metabolic process] which results in decreased abundance of Nitric Oxide, in Breast, Cell Line, Tumor (PMID 29705353)
- [Resveratrol affects nitric oxide metabolic process] which results in decreased abundance of Nitric Oxide, in Breast, Cell Line, Tumor (PMID 29705353)
- [SBA-15 affects nitric oxide metabolic process] which results in increased abundance of Nitric Oxide, in Human Umbilical Vein Endothelial Cells (PMID 33764655)
- [SBA-15 analog affects nitric oxide metabolic process] which results in increased abundance of Nitric Oxide, in Human Umbilical Vein Endothelial Cells (PMID 33764655)
- Silybin inhibits the reaction [[aminomethylphosphonic acid (AMPA) affects nitric oxide metabolic process] which results in increased abundance of Nitric Oxide], in Neurons, Cell Line, Tumor (PMID 31874349)
- Silybin inhibits the reaction [[Glyphosate affects nitric oxide metabolic process] which results in increased abundance of Nitric Oxide], in Neurons, Cell Line, Tumor (PMID 31874349)
- [sodium arsenite affects nitric oxide metabolic process] which results in decreased abundance of Nitric Oxide, in Human Umbilical Vein Endothelial Cells (PMID 38101599)
- [tanshinone affects nitric oxide metabolic process] which results in increased abundance of Nitric Oxide, in Human Umbilical Vein Endothelial Cells (PMID 39089414)
- U 0126 inhibits the reaction [[Oxygen deficiency affects nitric oxide metabolic process] which results in increased abundance of Nitric Oxide], in Human Umbilical Vein Endothelial Cells (PMID 26906511)
- vanillin inhibits the reaction [[Cadmium Chloride affects nitric oxide metabolic process] which results in increased abundance of Nitric Oxide], in Erythrocytes (PMID 37336463)
- Vitamin B 12 inhibits the reaction [[O(2)-(2,4-dinitrophenyl) 1-((4-ethoxycarbonyl)piperazin-1-yl)diazen-1-ium-1,2-diolate affects nitric oxide metabolic process] which results in increased abundance of Nitric Oxide], in Liver, Cell Line, Tumor (PMID 14566972)
- platycodin D inhibits the reaction [[IL1B protein results in increased nitric oxide production involved in inflammatory response] which results in increased abundance of Nitric Oxide], in Chondrocytes, Cells, Cultured (PMID 27743553)
- [[2-(4-morpholinyl)-8-phenyl-4H-1-benzopyran-4-one co-treated with Benzo(a)pyrene] results in increased nitric oxide transport] which results in increased export of Nitric Oxide, in Hepatocytes, Cell Line, Extracellular Space (PMID 30726812)
- [2-(4-morpholinyl)-8-phenyl-4H-1-benzopyran-4-one results in increased nitric oxide transport] which results in increased export of Nitric Oxide, in Hepatocytes, Cell Line, Extracellular Space (PMID 30726812)
- [Benzo(a)pyrene results in increased nitric oxide transport] which results in increased export of Nitric Oxide, in Hepatocytes, Cell Line, Extracellular Space (PMID 30726812)
- IGF1 protein inhibits the reaction [[Benzo(a)pyrene results in increased nitric oxide transport] which results in increased export of Nitric Oxide], in Hepatocytes, Cell Line, Extracellular Space (PMID 30726812)
- [IL1B protein affects nitric oxide transport] which results in increased secretion of Nitric Oxide, in Knee, Cartilage, Chondrocytes, Cells, Cultured (PMID 32417162)
- stachydrine inhibits the reaction [[IL1B protein affects nitric oxide transport] which results in increased secretion of Nitric Oxide], in Knee, Cartilage, Chondrocytes, Cells, Cultured (PMID 32417162)
- Nitric Oxide promotes the reaction [SOD2 protein results in decreased positive regulation of cell population proliferation], in Cell Line, Tumor (PMID 10511315)
- [ginsenoside Re results in increased positive regulation of glucocorticoid receptor signaling pathway] which results in increased abundance of Nitric Oxide, in Umbilical Veins, Endothelial Cells, Cell Line (PMID 17490654)
- Nitric Oxide deficiency inhibits the reaction [1-hydroxy-2-oxo-3,3-bis(2-aminoethyl)-1-triazene inhibits the reaction [[lipopolysaccharide, Escherichia coli O111 B4 co-treated with IL1B protein] results in increased positive regulation of leukocyte adhesion to vascular endothelial cell]], in Neutrophils, Human Umbilical Vein Endothelial Cells, Cells, Cultured (PMID 14762100)
- Nitric Oxide deficiency inhibits the reaction [nitroaspirin inhibits the reaction [[lipopolysaccharide, Escherichia coli O111 B4 co-treated with IL1B protein] results in increased positive regulation of leukocyte adhesion to vascular endothelial cell]], in Neutrophils, Human Umbilical Vein Endothelial Cells, Cells, Cultured (PMID 14762100)
- Nitric Oxide deficiency promotes the reaction [Celecoxib inhibits the reaction [nitroaspirin inhibits the reaction [[lipopolysaccharide, Escherichia coli O111 B4 co-treated with IL1B protein] results in increased positive regulation of leukocyte adhesion to vascular endothelial cell]]], in Neutrophils, Human Umbilical Vein Endothelial Cells, Cells, Cultured (PMID 14762100)
- Nitric Oxide deficiency promotes the reaction [[lipopolysaccharide, Escherichia coli O111 B4 co-treated with IL1B protein] results in increased positive regulation of leukocyte adhesion to vascular endothelial cell], in Neutrophils, Human Umbilical Vein Endothelial Cells, Cells, Cultured (PMID 14762100)
- Nitric Oxide deficiency promotes the reaction [t-butyloxycarbonyl-methionyl-leucyl-phenylalanine inhibits the reaction [nitroaspirin inhibits the reaction [[lipopolysaccharide, Escherichia coli O111 B4 co-treated with IL1B protein] results in increased positive regulation of leukocyte adhesion to vascular endothelial cell]]], in Neutrophils, Human Umbilical Vein Endothelial Cells, Cells, Cultured (PMID 14762100)
- [alpha phellandrene results in increased positive regulation of nitric oxide biosynthetic process] which results in increased abundance of Nitric Oxide, in Liver, Cell Line, Tumor (PMID 25077527)
- [Asbestos results in increased positive regulation of nitric oxide biosynthetic process] which results in increased secretion of Nitric Oxide, in Lung, Epithelial Cells, Cell Line, Tumor (PMID 25466987)
- [Iron Compounds results in increased positive regulation of reactive oxygen species biosynthetic process] which results in increased abundance of Nitric Oxide, in Cornea, Epithelial Cells, Cell Line (PMID 28483490)
- Nitric Oxide deficiency inhibits the reaction [KNG1 protein inhibits the reaction [Potassium Chloride results in increased positive regulation of vasoconstriction]], in Subcutaneous Tissue, Arteries (PMID 30033381)
- [2-methyl-4-isothiazolin-3-one affects reactive nitrogen species metabolic process] which results in decreased abundance of Nitric Oxide, in Bronchi, Epithelial Cells, Cell Line, Intracellular Space (PMID 31629900)
- Asbestos, Crocidolite promotes the reaction [[IL1B protein affects reactive nitrogen species metabolic process] which results in increased abundance of Nitric Oxide], in Pleura, Epithelium, Cells, Cultured (PMID 9698594)
- Asbestos, Serpentine promotes the reaction [[IL1B protein affects reactive nitrogen species metabolic process] which results in increased abundance of Nitric Oxide], in Pleura, Epithelium, Cells, Cultured (PMID 9698594)
- [bioallethrin affects reactive nitrogen species metabolic process] which results in increased abundance of Nitric Oxide, in Erythrocytes (PMID 32097678)
- Carnosine inhibits the reaction [[cupric chloride results in increased reactive nitrogen species metabolic process] which results in increased abundance of Nitric Oxide], in Erythrocytes (PMID 32745495)
- [cupric chloride results in increased reactive nitrogen species metabolic process] which results in increased abundance of Nitric Oxide, in Erythrocytes (PMID 32745495)
- Cytochalasin B inhibits the reaction [Asbestos, Crocidolite promotes the reaction [[IL1B protein affects reactive nitrogen species metabolic process] which results in increased abundance of Nitric Oxide]], in Pleura, Epithelium, Cells, Cultured (PMID 9698594)
- Cytochalasin B inhibits the reaction [Asbestos, Serpentine promotes the reaction [[IL1B protein affects reactive nitrogen species metabolic process] which results in increased abundance of Nitric Oxide]], in Pleura, Epithelium, Cells, Cultured (PMID 9698594)
- pimagedine inhibits the reaction [Asbestos, Crocidolite promotes the reaction [[IL1B protein affects reactive nitrogen species metabolic process] which results in increased abundance of Nitric Oxide]], in Pleura, Epithelium, Cells, Cultured (PMID 9698594)
- pimagedine inhibits the reaction [Asbestos, Serpentine promotes the reaction [[IL1B protein affects reactive nitrogen species metabolic process] which results in increased abundance of Nitric Oxide]], in Pleura, Epithelium, Cells, Cultured (PMID 9698594)
- [Potassium Dichromate results in increased reactive nitrogen species metabolic process] which results in increased abundance of Nitric Oxide, in Erythrocytes (PMID 29665407)
- protocatechualdehyde inhibits the reaction [[Potassium Dichromate results in increased reactive nitrogen species metabolic process] which results in increased abundance of Nitric Oxide], in Erythrocytes (PMID 29665407)
- [alpha-pyrrolidinononanophenone affects reactive oxygen species metabolic process] which results in decreased abundance of Nitric Oxide, in Neurons, Cell Line, Tumor (PMID 38040126)
- [alpha-pyrrolidinononanophenone analog affects reactive oxygen species metabolic process] which results in decreased abundance of Nitric Oxide, in Neurons, Cell Line, Tumor (PMID 38040126)
- Nitric Oxide affects regulation of blood pressure, in Blood Vessels (PMID 7514109)
- Nitric Oxide results in decreased regulation of blood pressure, in Pulmonary Artery (PMID 11157594)
- [Sildenafil Citrate co-treated with Nitric Oxide] results in decreased regulation of blood pressure, in Pulmonary Artery (PMID 15888841)
- [Air Pollutants results in increased abundance of Nitric Oxide] which affects regulation of heart rate, in Heart, Autonomic Nervous System (PMID 28129768)
- [Air Pollutants results in increased abundance of Nitric Oxide] which affects regulation of respiratory system process, in Lung (PMID 22228263)
- Nifedipine inhibits the reaction [Nitric Oxide deficiency results in decreased renal sodium excretion], in Urine (PMID 9149686)
- Nitric Oxide deficiency results in decreased renal sodium excretion, in Urine (PMID 9149686)
- [emamectin benzoate results in decreased respiratory burst] which results in decreased secretion of Nitric Oxide, in THP-1 Cells, Macrophages, Extracellular Space (PMID 36269090)
- Iron affects the reaction [Nitric Oxide affects sequestering of metal ion], in Breast, Cell Line, Tumor (PMID 23546878)
- Nitric Oxide affects sequestering of metal ion, in Breast, Cell Line, Tumor (PMID 23546878)
- Nitric Oxide results in decreased spermatogenesis, in Semen (PMID 29983398)
- Nifedipine inhibits the reaction [Nitric Oxide deficiency results in increased vasoconstriction], in Kidney, Blood Vessels (PMID 9149686)
- Nifedipine inhibits the reaction [Nitric Oxide deficiency results in increased vasoconstriction], in Blood Vessels (PMID 9149686)
- Nitric Oxide deficiency results in increased vasoconstriction, in Kidney, Blood Vessels (PMID 9149686)
- Nitric Oxide deficiency results in increased vasoconstriction, in Blood Vessels (PMID 9149686)
- [Sildenafil Citrate co-treated with Nitric Oxide] results in decreased vasoconstriction, in Cardiovascular System (PMID 15888841)
- Nitric Oxide results in increased vasodilation, in Lung (PMID 14530859)
- Nitric Oxide results in increased vasodilation, in Pulmonary Artery (PMID 15888841, 9817684)
- Nitric Oxide results in increased vasodilation, in Lung, Blood Vessels (PMID 11157594, 12354470)
- Nitric Oxide results in increased vasodilation, in Blood Vessels (PMID 1686696)
- Sildenafil Citrate promotes the reaction [Nitric Oxide results in increased vasodilation], in Pulmonary Artery (PMID 15888841)
